Possible Homo sapiens genes, matched automatically to the figure's text: GRB2, PTEN, PDPK1, IRS1, RALGDS, RALA, RALB, TSC2, TSC1, TBK1, CDC42, TBC1D4, BAD, MDM2, PFKFB3, XIAP

Caption: Shown are major signaling pathways involved in the initiation and progression of many tumors. Pathway crosstalk can occur at multiple levels from signaling emanating from the plasma membrane to the mitochondrial and nuclear events. Thus, there is significant potential for stress response signaling such that inhibition of one pathway results in the engagement of a distinct pathway that maintains tumor cell homeostasis and promotes escape from therapy. This profound robustness is a critical feature of the evolution of tumors both in the absence and the presence of therapy, consistently enhancing tumor survival in response to various stresses. Abbreviations: Raf, Raf proto-oncogene serine/threonine kinase; Mek, mitogen activated protein kinase kinase; Erk, extracellular signal related kinase; PI3K, phosphoinositide 3-kinase; AKT, v-akt murine thymoma viral oncogene homolog; IRS1, insulin receptor substrate; mTORC1/2, mammalian target of rapamycin; GRB2, growth factor receptor-bound protein; SOS, son of sevenless homolog; PTEN, phosphatase and tensin homolog; PDPK1, 3-phosphoinositide dependent protein kinase 1, TSC1/2, tuberus sclerosis; PLC, phospholipase C; RalGDS, ral guanine nucleotide dissociation stimulator; IKKα/β, inhibitor of nuclear factor kappa-B kinase subunit alpha/beta. NFκB, nuclear factor kappa-light-chain-enhancer of activated B cells
Paper: Adaptive stress signaling in targeted therapy resistance in cancer. Evangelos Pazarentzos, et al. Oncogene. 2015 Nov 5;34(45):5599-5606. PMC4546915, Figure 1
Pathway figure: Adaptive stress signaling in targeted therapy resistance in cancer
